MNXR172580: D-amino-acid oxidase

Reaction: (R)-1-Phenylethylamine (MNXM1100011) + O2 (MNXM735438) + H2O (WATER) = acetophenone (MNXM1719) + NH4(+) (MNXM729302) + H2O2 (MNXM732620)
Not balanced or not checked.
Compounds:
- (R)-1-Phenylethylamine (MNXM1100011; sabiorkM:30610)
- O2 (MNXM735438; chebi:15379), O2, charge 0, SMILES O=O
- H2O (WATER; mnx:WATER), H2O, charge 0, SMILES [H]O[H]
- acetophenone (MNXM1719; chebi:27632), C8H8O, charge 0, SMILES CC(=O)C1=CC=CC=C1
- NH4(+) (MNXM729302; chebi:28938), H4N, charge 1, SMILES [H][N+]([H])([H])[H]
- H2O2 (MNXM732620; chebi:16240), H2O2, charge 0, SMILES [H]OO[H]
EC numbers: 1.4.3.3 (D-amino-acid oxidase)

The same reaction in each source database:
- SABIO-RK 14752: H2O + O2 + (R)-1-Phenylethylamine = NH3 + H2O2 + Acetophenone
